The Divergen PAP2 (PAP2) Family (TC 9.B.363)

Transporter Classification Database family. Class 9: Incompletely Characterized Transport Systems; subclass 9.B: Putative transport proteins.

The Divergen PAP2 (PAP2) Family

These bacterial proteins are either small 4 TMS proteins with PFam # PF02681 and clan CL0525 (subfamily 1) or much larger with a 7 or 14 TMS topology in a 3 + 4 or 3 + 4 + 3 + 4 TMS arrangement (subfamily 2). In this last subfamily, the first and second 7 TMSs in the larger proteins probably represent repeat sequences. TMSs 1 - 4 in the protein with TC# 9.B.363.1.3 are homologous to TMSs 2 - 5 in the protein with TC# 9.B.363.2.1.